ZNF787: innate immunity interactions
Curated in InnateDB. Organism: Homo sapiens.

BMI1 physically associates with ZNF787 (physical association). coimmunoprecipitation, epithelial cell, prostate gland, PMID 24457600